prrx1a (ZFIN:ZDB-GENE-020905-5)
Organism: Danio rerio
Type: Gene Ontology causal activity model

Annotated activities:
- prrx1a acts causally upstream of or within heart looping [mutant phenotype: PMID 28880281]
- prrx1a acts causally upstream of or within atrial cardiac muscle cell action potential [mutant phenotype: PMID 28974514]
- prrx1a acts causally upstream of or within cranial skeletal system development [mutant phenotype: PMID 27058748]
- prrx1a acts causally upstream of or within epithelial to mesenchymal transition [mutant phenotype: PMID 23201163]